Gluconeogenesis in Brucella abortus (strain S19)

Class: Carbohydrate biosynthesis

Member: Fructose-1,6-bisphosphatase class 1, gene fbp (BAbS19_II03420), UniProt B2SAG4, EC 3.1.3.11
  beta-D-fructose 1,6-bisphosphate + H2O = beta-D-fructose 6-phosphate + phosphate [RHEA:11064]
  Cofactors: Mg(2+)
  Location: Cytoplasm
  Evidence for the pathway: by sequence model
Member: Glucose-6-phosphate isomerase, gene pgi (BAbS19_I02860), UniProt B2S928, EC 5.3.1.9
  alpha-D-glucose 6-phosphate = beta-D-fructose 6-phosphate [RHEA:11816]
  Location: Cytoplasm
  Function: Catalyzes the reversible isomerization of glucose-6-phosphate to fructose-6-phosphate.
  Evidence for the pathway: by sequence model
